L-leucine biosynthesis in Cytophaga hutchinsonii (strain ATCC 33406 / DSM 1761 / CIP 103989 / NBRC 15051 / NCIMB 9469 / D465)

Class: Amino-acid biosynthesis

Sub-pathway: L-leucine from 3-methyl-2-oxobutanoate
Step 2 of 4: 3-isopropylmalate dehydratase large subunit, gene leuC (CHU_3742), UniProt Q11NN8, EC 4.2.1.33
  (2R,3S)-3-isopropylmalate = (2S)-2-isopropylmalate [RHEA:32287]
  Cofactors: [4Fe-4S] cluster
  Function: Catalyzes the isomerization between 2-isopropylmalate and 3-isopropylmalate, via the formation of 2-isopropylmaleate.
  Evidence for the pathway: by sequence model
Step 2 of 4: 3-isopropylmalate dehydratase small subunit, gene leuD (CHU_3743), UniProt Q11NN7, EC 4.2.1.33
  (2R,3S)-3-isopropylmalate = (2S)-2-isopropylmalate [RHEA:32287]
  Evidence for the pathway: by sequence model
